HolzapfelOgden (CellML model, repository jennyhelyanwe/OpenCMISSPractice_Old)

Publication: PMID pubmed_id

This is a CellML version of the Mooney-Rivlin constitutive material law, defining the relation between the eight independent strain components and the stress components. It is assumed that the strain components will be controlled externally by the application using this CellML model.
We'll use this component as the "interface" to the model, all other components are hidden via encapsulation in this component.
In this simple model we only have one component, which holds the six equations.

Component equations
  Tdev11 = a * exp(2 * b * (E11 + E22 + E33)) + 4 * E11 * a_f * exp(4 * b_f * E11 * E11)
  Tdev22 = a * exp(2 * b * (E11 + E22 + E33)) + 4 * E22 * a_s * exp(4 * b_s * E22 * E22)
  Tdev33 = a * exp(2 * b * (E11 + E22 + E33))
  Tdev12 = 4 * E12 * a_fs * exp(4 * b_fs * E12 * E12)
  Tdev13 = 0
  Tdev23 = 0